Organism: Corynebacterium glutamicum (strain ATCC 13032 / DSM 20300 / JCM 1318 / BCRC 11384 / CCUG 27702 / LMG 3730 / NBRC 12168 / NCIMB 10025 / NRRL B-2784 / 534)

Sub-pathway: 5-phospho-alpha-D-ribose 1-diphosphate from D-ribose 5-phosphate (route I)
Step 1 of 1: Ribose-phosphate pyrophosphokinase, gene prs (Cgl0942), UniProt Q8NRU9, EC 2.7.6.1
  D-ribose 5-phosphate + ATP = 5-phospho-alpha-D-ribose 1-diphosphate + AMP + H(+) [RHEA:15609]
  Cofactors: Mg(2+)
  Location: Cytoplasm
  Evidence for the pathway: by sequence model

Pathway: 5-phospho-alpha-D-ribose 1-diphosphate biosynthesis (metabolic intermediate biosynthesis) in Corynebacterium glutamicum (strain ATCC 13032 / DSM 20300 / JCM 1318 / BCRC 11384 / CCUG 27702 / LMG 3730 / NBRC 12168 / NCIMB 10025 / NRRL B-2784 / 534).
